Phosphatidylinositol 4-kinase type 2-beta (gene PI4K2B, UniProt Q8TCG2, HMDBP08497, locus 4p15.2); also called PI4KII-BETA, Phosphatidylinositol 4-kinase type II-beta

Organism: Homo sapiens
EC: 2.7.1.67
Location: Cytoplasm; Membrane
General function: Involved in phosphotransferase activity, alcohol group as acceptor
Specific function: Together with PI4K2A and the type III PI4Ks (PIK4CA and PIK4CB) it contributes to the overall PI4-kinase activity of the cell. This contribution may be especially significant in plasma membrane, endosomal and Golgi compartments. The phosphorylation of phosphatidylinositol (PI) to PI4P is the first committed step in the generation of phosphatidylinositol 4,5-bisphosphate (PIP2), a precursor of the second messenger inositol 1,4,5-trisphosphate (InsP3). Contributes to the production of InsP3 in stimulated cells and is likely to be involved in the regulation of vesicular trafficking
Domains: PI3_PI4_kinase (PF00454)

Associated metabolites:
Guanosine triphosphate

Gene Ontology:
Function: phosphotransferase activity, alcohol group as acceptor; catalytic activity; transferase activity; transferase activity, transferring phosphorus-containing groups

References:
PMID 14702039, PMID 15489334, PMID 19369195, PMID 11923287, PMID 12324459